alpha-D-Gal-(1->3)-beta-D-ManNAc-(1->6)-beta-D-Galf-(1->3)-alpha-D-GlcNAc-PP-Und (cpd47469) in ModelSEED biochemistry

formula C83H136N2O27P2, charge -2, mass 1655.932; SMILES CC(=O)N[C@@H]1[C@H](OC[C@@H](O)[C@@H]2O[C@@H](O[C@H]3[C@H](O)[C@@H](CO)O[C@H](OP(=O)([O-])OP(=O)([O-])OC/C=C(/C)CC/C=C(/C)CC/C=C(/C)CC/C=C(/C)CC/C=C(/C)CC/C=C(/C)CC/C=C(/C)CC/C=C(/C)CC/C=C(\C)CC/C=C(\C)CCC=C(C)C)[C@@H]3NC(C)=O)[C@H](O)[C@H]2O)O[C@H](CO)[C@@H](O)[C@@H]1O[C@H]1O[C@H](CO)[C@H](O)[C@H](O)[C@H]1O; InChIKey JKKIOXYYNZVKND-XVYPIEQASA-L

Synonyms: alpha-D-galactopyranosyl-(1->3)-N-acetyl-beta-D-mannosaminyl-(1->6)-beta-D-galactofuranosyl-(1->3)-N-acetyl-alpha-D-glucosaminyl-diphospho-ditrans,octacis-undecaprenol

MetaCyc CPD-23776

Formed in:
- UDP-D-galactopyranose + beta-D-ManNAc-(1->6)-beta-D-Galf-(1->3)-alpha-D-GlcNAc-PP-Und <=> UDP + H+ + alpha-D-Gal-(1->3)-beta-D-ManNAc-(1->6)-beta-D-Galf-(1->3)-alpha-D-GlcNAc-PP-Und (rxn60571)
Consumed in:
- UDP-D-galacto-1,4-furanose + alpha-D-Gal-(1->3)-beta-D-ManNAc-(1->6)-beta-D-Galf-(1->3)-alpha-D-GlcNAc-PP-Und <=> UDP + H+ + alpha-D-Galf-(1->4)-alpha-D-Gal-(1->3)-beta-D-ManNAc-(1->6)-beta-D-Galf-(1->3)-alpha-D-GlcNAc-PP-Und (rxn58278)